BioModels BIOMD0000000636: Nair2015 - Interaction between neuromodulators via GPCRs - Effect on cAMP/PKA signaling (D2 Neuron) (part 1 of 3)

Organism: Mus musculus
Publication: PMID 26468202
Annotated as: GO:0004930, GO:0007212, GO:0090494, GO:0004016

Nair2015 - Interaction between neuromodulators via GPCRs - Effect on cAMP/PKA signaling (D2 Neuron)
This model is described in the article:
Sensing Positive versus Negative Reward Signals through Adenylyl Cyclase-Coupled GPCRs in Direct and Indirect Pathway Striatal Medium Spiny Neurons.
Nair AG, Gutierrez-Arenas O, Eriksson O, Vincent P, Hellgren Kotaleski J.
J. Neurosci. 2015 Oct; 35(41): 14017-14030
Abstract:
Transient changes in striatal dopamine (DA) concentration are considered to encode a reward prediction error (RPE) in reinforcement learning tasks. Often, a phasic DA change occurs concomitantly with a dip in striatal acetylcholine (ACh), whereas other neuromodulators, such as adenosine (Adn), change slowly. There are abundant adenylyl cyclase (AC) coupled GPCRs for these neuromodulators in striatal medium spiny neurons (MSNs), which play important roles in plasticity. However, little is known about the interaction between these neuromodulators via GPCRs. The interaction between these transient neuromodulator changes and the effect on cAMP/PKA signaling via Golf- and Gi/o-coupled GPCR are studied here using quantitative kinetic modeling. The simulations suggest that, under basal conditions, cAMP/PKA signaling could be significantly inhibited in D1R+ MSNs via ACh/M4R/Gi/o and an ACh dip is required to gate a subset of D1R/Golf-dependent PKA activation. Furthermore, the interaction between ACh dip and DA peak, via D1R and M4R, is synergistic. In a similar fashion, PKA signaling in D2+ MSNs is under basal inhibition via D2R/Gi/o and a DA dip leads to a PKA increase by disinhibiting A2aR/Golf, but D2+ MSNs could also respond to the DA peak via other intracellular pathways. This study highlights the similarity between the two types of MSNs in terms of high basal AC inhibition by Gi/o and the importance of interactions between Gi/o and Golf signaling, but at the same time predicts differences between them with regard to the sign of RPE responsible for PKA activation.Dopamine transients are considered to carry reward-related signal in reinforcement learning. An increase in dopamine concentration is associated with an unexpected reward or salient stimuli, whereas a decrease is produced by omission of an expected reward. Often dopamine transients are accompanied by other neuromodulatory signals, such as acetylcholine and adenosine. We highlight the importance of interaction between acetylcholine, dopamine, and adenosine signals via adenylyl-cyclase coupled GPCRs in shaping the dopamine-dependent cAMP/PKA signaling in striatal neurons. Specifically, a dopamine peak and an acetylcholine dip must interact, via D1 and M4 receptor, and a dopamine dip must interact with adenosine tone, via D2 and A2a receptor, in direct and indirect pathway neurons, respectively, to have any significant downstream PKA activation.

Compartments: Spine (size 1e-15) GO:0044309

Species
- GaiGTP: symbol mwa2c44a01_28c9_4dbd_b034_364f9b5b6cc3; initial 101.537; CHEBI:15996; UniProt B2RSH2 Gnai1
- GaolfGDP: symbol mwfed0682b_39f1_4b09_94e8_c45a51744092; initial 0.0531638; CHEBI:17552; UniProt Q8CGK7 Gnal
- Gbgolf: symbol mwaf471bc1_f98a_4115_b0ee_45c189ea20b5; initial 238.13; UniProt P62874 Gnb1. The Gs protein is thought to be homologous to the Golf protein complex. Beta1 is listed because no information was provided on the specific beta subunit used.
- GaolfGTP: symbol mw8e34c23f_1891_4dc9_8f97_dc2f12a1706c; initial 40.5537; CHEBI:15996; UniProt Q8CGK7 Gnal
- Golf: symbol mw351f6cee_3e64_4b8e_8e60_24b1aca99a92; initial 558.983; UniProt P62874 Gnb1; UniProt Q8CGK7 Gnal; UniProt P63213 Gng2. The Golf is made up of the alpha, beta, and gamma subunits. The beta and gamma subunits of the Gs protein are used because Gs is homologous to the Golf protein, and Gbolf and Ggolf could not be found.
- A2ARGolf: symbol mw0b46978f_b522_4cde_97f0_574cd7dbbae7; initial 360.687; UniProt Q60613 Adora2a; UniProt P62874 Gnb1; UniProt Q8CGK7 Gnal; UniProt P63213 Gng2
- cAMP: symbol mw1c97b02d_169a_4eb8_bc84_1be57c51a255; initial 174.626; CHEBI:17489
- Ca: symbol mwccd3a17c_e207_4663_9b16_327b78882497; initial 60; fixed; CHEBI:29108
- AC5: symbol mw724f1afe_8032_40ae_96ca_808ab7b8b943; initial 0.012871; UniProt P84309 Adcy5
- AC5GaolfGTP: symbol mwfe9ed415_d5af_469c_a549_d8981f1eb01f; initial 0.707019; CHEBI:15996; UniProt P84309 Adcy5; UniProt Q8CGK7 Gnal
- CaM: symbol mw4b358131_010c_4545_ac4a_13a6c8bc34c4; initial 5761.94; UniProt P62204 Calm1
- CaMCa2: symbol mw65a14789_ffcf_4bfd_9d53_d2eb2f4d0896; initial 249.611; CHEBI:29108; UniProt P62204 Calm1
- CaMCa4: symbol mw8a4a0733_64dd_4474_9aaf_7d750b27ae5b; initial 2.66058; CHEBI:29108; UniProt P62204 Calm1
- PDE4: symbol mw219e8fae_a38b_4620_8726_e6bd1829a351; initial 1264.15; UniProt Q01063 Pde4d
- PKA: symbol mwc783c5e7_7bc8_425a_9bb6_1f01d463365c; initial 1046.39; UniProt P05132 Prkaca; UniProt P68181 Prkacb; UniProt Q9DBC7 Prkar1a; UniProt P12849 Prkar1b
- PKAcAMP2: symbol mw74e54eed_0d25_4fb0_b677_1192f238c03b; initial 47.5089; CHEBI:17489; UniProt P05132 Prkaca; UniProt P68181 Prkacb; UniProt Q9DBC7 Prkar1a; UniProt P12849 Prkar1b
- PKAcAMP4: symbol mwffd5a553_8e03_443d_a67e_0cf39d03f89f; initial 2.87052; CHEBI:17489; UniProt P05132 Prkaca; UniProt P68181 Prkacb; UniProt Q9DBC7 Prkar1a; UniProt P12849 Prkar1b
- PKAreg: symbol mwcfcf2e7f_907a_4d25_812f_6c10a7293859; initial 103.235; UniProt Q9DBC7 Prkar1a; UniProt P12849 Prkar1b
- PKAc: symbol mw68d3f409_9462_4515_8c07_bc105fa0eaf1; initial 11.1222; UniProt P05132 Prkaca; UniProt P68181 Prkacb
- PP2B: symbol mw25023179_9334_438e_bf3e_4e850f84406a; initial 14.2159; InterPro IPR006186; UniProt P63328 Ppp3ca; UniProt P48453 Ppp3cb; UniProt P48455 Ppp3cc; UniProt Q63810 Ppp3r1; UniProt Q63811 Ppp3r2
- PP2Bc: symbol mw4855b1cd_d7bc_4072_9736_dca30bbe448d; initial 400.246; UniProt P63328 Ppp3ca; UniProt P48453 Ppp3cb; UniProt P48455 Ppp3cc
- PP2BCaM: symbol mwfaf786e2_00b7_4e0c_b164_5aa1f4ef6356; initial 2723.81; InterPro IPR006186; UniProt P62204 Calm1; UniProt P63328 Ppp3ca; UniProt P48453 Ppp3cb; UniProt P48455 Ppp3cc; UniProt Q63810 Ppp3r1; UniProt Q63811 Ppp3r2
- PP2BCaMCa2: symbol mwd1171b65_ed6c_4413_bf47_5ed80038a7bd; initial 860.895; InterPro IPR006186; CHEBI:29108; UniProt P62204 Calm1; UniProt P63328 Ppp3ca; UniProt P48453 Ppp3cb; UniProt P48455 Ppp3cc; UniProt Q63810 Ppp3r1; UniProt Q63811 Ppp3r2
- DARPP32: symbol mw24435476_9c30_4878_b26f_4b3c5a0685c6; initial 36783.7; UniProt Q60829 Ppp1r1b
- PKAc*D32: symbol mw4179e1ff_9035_4c67_a67c_099e25beb9b0; initial 2.27287; UniProt P05132 Prkaca; UniProt P68181 Prkacb; UniProt Q60829 Ppp1r1b
- D32p34: symbol mw2f3e9c55_e57f_416e_b4b1_cc49a26192c0; initial 3.34893; UniProt Q60829 Ppp1r1b
- B72PP2A: symbol mw522cacf1_5e61_4b95_8742_cf61cb824893; initial 285.045; InterPro IPR006186; UniProt Q76MZ3 Ppp2r1a; UniProt Q6P1F6 Ppp2r2a; UniProt P63330 Ppp2ca
- PKAc*B56PP2A: symbol mwe8cc261d_af39_4e88_8a65_a4994dcea2ff; initial 49.4641; InterPro IPR006186; UniProt P05132 Prkaca; UniProt P68181 Prkacb; UniProt Q76MZ3 Ppp2r1a; UniProt Q6P1F6 Ppp2r2a; UniProt P63330 Ppp2ca
- B56PP2Ap: symbol mw9417144e_14b1_40d9_bd4b_ccd9f4714305; initial 824.402; UniProt Q76MZ3 Ppp2r1a; UniProt Q6P1F6 Ppp2r2a; UniProt P63330 Ppp2ca
- CDK5: symbol mw32351ce4_eaaf_4827_8efa_342224548d8a; initial 236.187; UniProt P49615 Cdk5
- PP1: symbol mw06380287_79c9_4f85_aed6_fa34e7bcdff1; initial 373.907; InterPro IPR006186; UniProt P62137 Ppp1ca; UniProt Q9ERT9 Ppp1r1a
- CDK5*D32: symbol mw0130a500_18e9_470f_9fac_70af44dc4a9e; initial 1563.81; UniProt P49615 Cdk5; UniProt Q60829 Ppp1r1b
- D32p75: symbol mw1184c368_03fc_435a_9086_dc6ed3067935; initial 9811.36; UniProt Q60829 Ppp1r1b
- PKAcD32p75: symbol mwb320746f_6a8c_4c8b_ae55_23db454339d8; initial 40.376; UniProt P05132 Prkaca; UniProt P68181 Prkacb; UniProt Q60829 Ppp1r1b
- B72PPA2Ca: symbol mw3fcd1ec2_a459_49d4_89f7_361e276096d6; initial 17.1027; CHEBI:29108; UniProt Q76MZ3 Ppp2r1a; UniProt Q6P1F6 Ppp2r2a; UniProt P63330 Ppp2ca
- B56PP2Ap*D32p75: symbol mw3a3e53fb_bbbf_4433_9f75_a12610dbc312; initial 449.361; UniProt Q76MZ3 Ppp2r1a; UniProt Q6P1F6 Ppp2r2a; UniProt P63330 Ppp2ca; UniProt Q60829 Ppp1r1b
- B72PP2A*D32p75: symbol mw0459271f_3b39_40a4_948f_aed773482cfc; initial 302.343; UniProt Q76MZ3 Ppp2r1a; UniProt Q6P1F6 Ppp2r2a; UniProt P63330 Ppp2ca; UniProt Q60829 Ppp1r1b
- B72PP2ACa*D32p75: symbol mw9bfd7713_4c48_492c_8583_006bf1b54a1b; initial 11.1867; CHEBI:29108; UniProt Q76MZ3 Ppp2r1a; UniProt Q6P1F6 Ppp2r2a; UniProt P63330 Ppp2ca; UniProt Q60829 Ppp1r1b
- PP1D32p34: symbol mwc57c3c2e_69d5_4336_aff5_d1f429420df2; initial 626.093; UniProt P62137 Ppp1ca; UniProt Q9ERT9 Ppp1r1a; UniProt Q60829 Ppp1r1b
- PP2Bc*D32p34: symbol mwcf1bb70c_9d0b_4e82_b58a_6f8e73208af9; initial 0.837747; UniProt P63328 Ppp3ca; UniProt P48453 Ppp3cb; UniProt P48455 Ppp3cc; UniProt Q60829 Ppp1r1b
- B72PP2A*D32p34: symbol mwa9e7a93f_2393_4220_9ac8_79a02d068dc3; initial 79.5496; UniProt Q76MZ3 Ppp2r1a; UniProt Q6P1F6 Ppp2r2a; UniProt P63330 Ppp2ca; UniProt Q60829 Ppp1r1b
- Adn: symbol mwbe974953_e869_4622_b4a8_745555c8d7fd; initial 150; fixed; CHEBI:16335
- AMP: symbol mw9710c658_a2a1_4f49_b494_af109853f251; initial 0; fixed; CHEBI:16027
- AC5Ca: symbol mw7df45520_98cc_4c0b_91a7_c6e7297de98a; initial 0.000858516; CHEBI:29108; UniProt P84309 Adcy5
- AC5CaGaolfGTP: symbol mw42919ead_5972_4151_85ac_fcc88ca105a6; initial 0.0472001; CHEBI:29108; CHEBI:15996; UniProt P84309 Adcy5; UniProt Q8CGK7 Gnal
- AC5GaiGTP: symbol mw29ba9e7c_6865_4817_8775_be2dbc29651e; initial 1.86282; CHEBI:15996; UniProt P84309 Adcy5; UniProt B2RSH2 Gnai1
- AC5CaGaiGTP: symbol mwed1b3928_8d78_44d1_aee7_9d11d6437cfc; initial 0.124258; CHEBI:29108; CHEBI:15996; UniProt P84309 Adcy5; UniProt B2RSH2 Gnai1
- B56PP2A: symbol mw081c9f7b_011e_440f_971d_d0316d2a1e6c; initial 355.785; UniProt Q76MZ3 Ppp2r1a; UniProt Q6P1F6 Ppp2r2a; UniProt P63330 Ppp2ca
- B56PP2A*D32p75: symbol mwde741b91_d5bf_44a9_ad45_404d7259d051; initial 320.987; UniProt Q76MZ3 Ppp2r1a; UniProt Q6P1F6 Ppp2r2a; UniProt P63330 Ppp2ca; UniProt Q60829 Ppp1r1b
- B72PP2ACa*D32p34: symbol mw8825a609_0983_4fb4_a264_e2f7e43d17b3; initial 4.77298; CHEBI:29108; UniProt Q76MZ3 Ppp2r1a; UniProt Q6P1F6 Ppp2r2a; UniProt P63330 Ppp2ca; UniProt Q60829 Ppp1r1b
- PDE4*cAMP: symbol mwf46d3666_f0f3_4f05_9603_d7e6bb69005e; initial 735.848; CHEBI:17489; UniProt Q01063 Pde4d
- AC5GaolfGTPGaiGTP: symbol mwd794c746_c826_4ba1_9e09_a9d1e122d925; initial 0.0287554; CHEBI:15996; UniProt P84309 Adcy5; UniProt Q8CGK7 Gnal; UniProt B2RSH2 Gnai1
- AC5CaGaolfGTPGaiGTP: symbol mw2badefa3_32e8_4b66_9e69_245d9ec74e33; initial 0.00191771; CHEBI:29108; CHEBI:15996; UniProt P84309 Adcy5; UniProt Q8CGK7 Gnal; UniProt B2RSH2 Gnai1
- D2R: symbol mwf82770b9_766a_4c4e_851a_d76da19e8517; initial 1178.63; UniProt P61168 Drd2
- D2RDA: symbol mw9d5c5c9d_301d_4e43_ba7b_7d21ccbdc2c2; initial 7.56234; CHEBI:18243; UniProt P61168 Drd2
- D2RGi: symbol mwd86ce0dc_7329_4b27_9de0_ee6bffee3083; initial 509.674; UniProt P61168 Drd2; UniProt B2RSH2 Gnai1; UniProt P62874 Gnb1; UniProt P63213 Gng2
- Gi: symbol mwd8ea533a_c66e_4de4_8c5c_0d4201d8c8a2; initial 1577.62; UniProt B2RSH2 Gnai1; UniProt P62874 Gnb1; UniProt P63213 Gng2. The Gi protein consists of three subunits: alpha, beta, and gamma. Alpha-1, beta-1, and gamma-2 were used because they are lowest numbers found on uniprot, although many different versions of the subunits exist.
- D2RDAGi: symbol mwe4e36b8e_18b8_4c76_bd46_13614b71da5c; initial 304.135; CHEBI:18243; UniProt P61168 Drd2; UniProt B2RSH2 Gnai1; UniProt P62874 Gnb1; UniProt P63213 Gng2
- Gbgi: symbol mwb80e4fa1_4849_4ed5_b3b0_3e3025c61ad8; initial 608.57; UniProt P62874 Gnb1; UniProt P63213 Gng2
- GaiGDP: symbol mw9bcba6bc_9788_4f7f_afb5_1c8f3b33c3d1; initial 0.299852; CHEBI:17552; UniProt B2RSH2 Gnai1
- DA: symbol mw3e1a2fbf_37b1_490c_9528_6cb6bbf11b21; initial 10; fixed; CHEBI:18243. The units of Acetyl-Choline (ACh) are in surface density instead (molecule/um^2) of volume density (mole/L) because there is a conflict for the second order binding to the receptor even when the original value of the rate constant is in volume units. The error is displayed as "entities of different unitis can't be added". The solution was to express both the rate constant and the neurotransmitter in the same surface density units than the receptor. As Avogadro number is 6x10^23 and the conversion factor from L to um^3 is 10^15, 1mole/L equals 6x10^8 molecules/um^3. The original values of [ACh]
- PDE10c: symbol mw1041345b_f015_436c_9eff_98211008aa1c; initial 0.752558; UniProt Q8CA95 Pde10a. PDE10c appears to be a modification of PDE10 and does not appear to be a different subunit or molecule. Thus, both are written as a version of PDE10a.
- PDE10: symbol mw3d9e6efb_8e12_49c9_a87f_e067914b951d; initial 222.108; UniProt Q8CA95 Pde10a. PDE10c appears to be a modification of PDE10 and does not appear to be a different subunit or molecule. Thus, both are written as a version of PDE10a.
- PDE10*cAMP: symbol mw6e845d87_603e_4463_874d_866f554303df; initial 775.716; CHEBI:17489; UniProt Q8CA95 Pde10a. PDE10c appears to be a modification of PDE10 and does not appear to be a different subunit or molecule. Thus, both are written as a version of PDE10a.
- PDE10c*cAMP: symbol mw1f3b8982_3b8c_42b6_8b0f_49b037cbda43; initial 1.42368; CHEBI:17489; UniProt Q8CA95 Pde10a. PDE10c appears to be a modification of PDE10 and does not appear to be a different subunit or molecule. Thus, both are written as a version of PDE10a.
- ATP: symbol mw46dccec6_6f0f_40f6_a10c_2f34ae7a005a; initial 5e+06; fixed; CHEBI:15422
- AC5GaolfGTPGaiGTP*ATP: symbol mw0a10f9cb_3f4b_4bfa_ace9_0ecd2bd74b5e; initial 7.19411; CHEBI:15996; CHEBI:15422; UniProt P84309 Adcy5; UniProt Q8CGK7 Gnal; UniProt B2RSH2 Gnai1
- AC5GaiGTP*ATP: symbol mw2075d2cf_955e_4150_98b8_847103c53845; initial 465.976; CHEBI:15996; CHEBI:15422; UniProt P84309 Adcy5; UniProt B2RSH2 Gnai1
- AC5GaolfGTP*ATP: symbol mw166e3335_56c3_41ef_af0f_b583860991c1; initial 177.248; CHEBI:15996; CHEBI:15422; UniProt P84309 Adcy5; UniProt Q8CGK7 Gnal
- AC5*ATP: symbol mw7086a13a_619e_4069_b163_d8a05fc55f42; initial 3.21953; CHEBI:15422; UniProt P84309 Adcy5
- AC5CaGaolfGTP*ATP: symbol mwbae3bd11_0ab4_4587_a931_9c5dc5e777ba; initial 11.8165; CHEBI:29108; CHEBI:15996; CHEBI:15422; UniProt P84309 Adcy5; UniProt Q8CGK7 Gnal
- AC5CaGaiGTP*ATP: symbol mw56dff932_134c_4d88_a611_daad00623fd0; initial 31.065; CHEBI:29108; CHEBI:15996; CHEBI:15422; UniProt P84309 Adcy5; UniProt B2RSH2 Gnai1
- AC5CaGaolfGTPGaiGTP*ATP: symbol mw07c7392b_8d89_4b94_97c5_59f7e256b6f2; initial 0.479607; CHEBI:29108; CHEBI:15996; CHEBI:15422; UniProt P84309 Adcy5; UniProt Q8CGK7 Gnal; UniProt B2RSH2 Gnai1
- AC5Ca*ATP: symbol mw619502c3_e319_4e29_a677_b2b5f74fc2cf; initial 0.214635; CHEBI:29108; CHEBI:15422; UniProt P84309 Adcy5
- A2ARAdnGolf: initial 42.1997; CHEBI:16335; UniProt Q60613 Adora2a; UniProt P62874 Gnb1; UniProt Q8CGK7 Gnal; UniProt P63213 Gng2
- A2ARAdn: initial 386.372; CHEBI:16335; UniProt Q60613 Adora2a
- A2AR: initial 210.741; UniProt Q60613 Adora2a
- totalActivePKA: initial 62.8592; fixed; CHEBI:17489; UniProt P05132 Prkaca; UniProt P68181 Prkacb; UniProt Q9DBC7 Prkar1a; UniProt P12849 Prkar1b

Reactions
1. revreaction_1: A2ARGolf + Adn <=> A2ARAdnGolf
   rate = mw26af457f_7462_4410_a392_e0bbb6071ea5 * (mw3fc2c1ed_0097_4f7f_bcd5_904dc6ad5a56 * mw0b46978f_b522_4cde_97f0_574cd7dbbae7 * mwbe974953_e869_4622_b4a8_745555c8d7fd - mw858f28f3_086a_436b_ba23_4fc7372c8884 * A2ARAdnGolf)
   GO:0031687, GO:0001664
2. revreaction_2: A2ARAdn + Golf <=> A2ARAdnGolf
   rate = mw26af457f_7462_4410_a392_e0bbb6071ea5 * (mwb17941e5_1ad5_42b9_98c6_e62b1a697dbb * A2ARAdn * mw351f6cee_3e64_4b8e_8e60_24b1aca99a92 - mw8e4e88b6_60b3_43bd_8f5c_923712ee64ea * A2ARAdnGolf)
   GO:0031687, GO:0032795
3. revreaction_3: A2AR + Golf <=> A2ARGolf
   rate = mw26af457f_7462_4410_a392_e0bbb6071ea5 * (mw448bd49f_40ad_46c9_81f6_3494057dc37d * A2AR * mw351f6cee_3e64_4b8e_8e60_24b1aca99a92 - mwa466eec8_9bc0_44d5_8027_d5925b378429 * mw0b46978f_b522_4cde_97f0_574cd7dbbae7)
   GO:0031687, GO:0032795
4. revreaction_4: A2AR + Adn <=> A2ARAdn
   rate = mw26af457f_7462_4410_a392_e0bbb6071ea5 * (mwdad9965c_2334_481f_8544_f1a81385a28e * A2AR * mwbe974953_e869_4622_b4a8_745555c8d7fd - mwc23d8bf6_2a60_4760_8bf5_c1bab432ab52 * A2ARAdn)
   GO:0031687
5. revreaction_5: D2R + Gi <=> D2RGi
   rate = mw26af457f_7462_4410_a392_e0bbb6071ea5 * (mwffa5af7e_9155_4942_9424_cd94ac5018ed * mwf82770b9_766a_4c4e_851a_d76da19e8517 * mwd8ea533a_c66e_4de4_8c5c_0d4201d8c8a2 - mw0060906c_a035_468c_aa1c_130959bcf15a * mwd86ce0dc_7329_4b27_9de0_ee6bffee3083)
   GO:0031749, GO:0032795
6. revreaction_6: D2RDA + Gi <=> D2RDAGi
   rate = mw26af457f_7462_4410_a392_e0bbb6071ea5 * (mw71a5a1e9_f803_46d7_bf5e_a4965ceef2e0 * mw9d5c5c9d_301d_4e43_ba7b_7d21ccbdc2c2 * mwd8ea533a_c66e_4de4_8c5c_0d4201d8c8a2 - mw13378d99_aa94_4d9d_a73e_9ec3830b6212 * mwe4e36b8e_18b8_4c76_bd46_13614b71da5c)
   GO:0031749, GO:0032795
7. revreaction_7: DA + D2RGi <=> D2RDAGi
   rate = mw26af457f_7462_4410_a392_e0bbb6071ea5 * (mw066c69e2_66da_4621_9180_bce71b7077c3 * mw3e1a2fbf_37b1_490c_9528_6cb6bbf11b21 * mwd86ce0dc_7329_4b27_9de0_ee6bffee3083 - mwefa9bb47_f13f_4a21_a62d_a4debcf7b52b * mwe4e36b8e_18b8_4c76_bd46_13614b71da5c)
   Reactome R-HSA-390846, GO:0031749
8. revreaction_8: DA + D2R <=> D2RDA
   rate = mw26af457f_7462_4410_a392_e0bbb6071ea5 * (mw80292f32_fd53_4b5d_872a_e21c2d90c52a * mw3e1a2fbf_37b1_490c_9528_6cb6bbf11b21 * mwf82770b9_766a_4c4e_851a_d76da19e8517 - mwce0df80f_1563_453d_b33d_a88f6b2c93b7 * mw9d5c5c9d_301d_4e43_ba7b_7d21ccbdc2c2)
   Reactome R-HSA-390846, GO:0031749
9. revreaction_9: AC5 + GaolfGTP <=> AC5GaolfGTP
   rate = mw26af457f_7462_4410_a392_e0bbb6071ea5 * (mw0a255671_d9ca_4384_a153_ce17e1111453 * mw724f1afe_8032_40ae_96ca_808ab7b8b943 * mw8e34c23f_1891_4dc9_8f97_dc2f12a1706c - mwcd307ee9_33da_4303_9c28_644ad2d1630c * mwfe9ed415_d5af_469c_a549_d8981f1eb01f)
   Reactome R-MMU-170672
10. revreaction_10: AC5 + Ca <=> AC5Ca
   rate = mw26af457f_7462_4410_a392_e0bbb6071ea5 * (mwe737a297_e5be_46ed_af75_ccc7428c3977 * mw724f1afe_8032_40ae_96ca_808ab7b8b943 * mwccd3a17c_e207_4663_9b16_327b78882497 - mwddcb8d81_9f5a_457e_a54c_a0c1b1f29f0b * mw7df45520_98cc_4c0b_91a7_c6e7297de98a)
   GO:0008179, GO:0005509
11. revreaction_11: AC5Ca + GaolfGTP <=> AC5CaGaolfGTP
   rate = mw26af457f_7462_4410_a392_e0bbb6071ea5 * (mw0a255671_d9ca_4384_a153_ce17e1111453 * mw7df45520_98cc_4c0b_91a7_c6e7297de98a * mw8e34c23f_1891_4dc9_8f97_dc2f12a1706c - mwcd307ee9_33da_4303_9c28_644ad2d1630c * mw42919ead_5972_4151_85ac_fcc88ca105a6)
   GO:0007189
12. revreaction_12: GaiGTP + AC5Ca <=> AC5CaGaiGTP
   rate = mw26af457f_7462_4410_a392_e0bbb6071ea5 * (mw1ef56a9a_9d9b_4490_8fcd_53b7e50bf5d6 * mwa2c44a01_28c9_4dbd_b034_364f9b5b6cc3 * mw7df45520_98cc_4c0b_91a7_c6e7297de98a - mw6ae3f7a6_bf58_475e_930e_6bf7a79f3761 * mwed1b3928_8d78_44d1_aee7_9d11d6437cfc)
   GO:0007193
13. revreaction_13: GaiGTP + AC5 <=> AC5GaiGTP
   rate = mw26af457f_7462_4410_a392_e0bbb6071ea5 * (mw1ef56a9a_9d9b_4490_8fcd_53b7e50bf5d6 * mwa2c44a01_28c9_4dbd_b034_364f9b5b6cc3 * mw724f1afe_8032_40ae_96ca_808ab7b8b943 - mw6ae3f7a6_bf58_475e_930e_6bf7a79f3761 * mw29ba9e7c_6865_4817_8775_be2dbc29651e)
   GO:0007193
14. revreaction_14: GaiGTP + AC5GaolfGTP <=> AC5GaolfGTPGaiGTP
   rate = mw26af457f_7462_4410_a392_e0bbb6071ea5 * (mwc52aebc2_571c_4f96_84ee_0613ae73db89 * mwa2c44a01_28c9_4dbd_b034_364f9b5b6cc3 * mwfe9ed415_d5af_469c_a549_d8981f1eb01f - mw9330e49a_b214_4807_b614_4241a4a12c43 * mwd794c746_c826_4ba1_9e09_a9d1e122d925)
   GO:0007193, GO:0007189
15. revreaction_15: GaiGTP + AC5CaGaolfGTP <=> AC5CaGaolfGTPGaiGTP
   rate = mw26af457f_7462_4410_a392_e0bbb6071ea5 * (mwc52aebc2_571c_4f96_84ee_0613ae73db89 * mwa2c44a01_28c9_4dbd_b034_364f9b5b6cc3 * mw42919ead_5972_4151_85ac_fcc88ca105a6 - mw9330e49a_b214_4807_b614_4241a4a12c43 * mw2badefa3_32e8_4b66_9e69_245d9ec74e33)
   GO:0007193, GO:0007189
16. revreaction_16: AC5GaiGTP + GaolfGTP <=> AC5GaolfGTPGaiGTP
   rate = mw26af457f_7462_4410_a392_e0bbb6071ea5 * (mw649b47b3_4c3a_4ac9_ae94_5c38ccf81e39 * mw29ba9e7c_6865_4817_8775_be2dbc29651e * mw8e34c23f_1891_4dc9_8f97_dc2f12a1706c - mwc911f28c_b62f_4269_84ed_d852f6da24f9 * mwd794c746_c826_4ba1_9e09_a9d1e122d925)
   GO:0007193, GO:0007189
17. revreaction_17: AC5CaGaiGTP + GaolfGTP <=> AC5CaGaolfGTPGaiGTP
   rate = mw26af457f_7462_4410_a392_e0bbb6071ea5 * (mw649b47b3_4c3a_4ac9_ae94_5c38ccf81e39 * mwed1b3928_8d78_44d1_aee7_9d11d6437cfc * mw8e34c23f_1891_4dc9_8f97_dc2f12a1706c - mwc911f28c_b62f_4269_84ed_d852f6da24f9 * mw2badefa3_32e8_4b66_9e69_245d9ec74e33)
   GO:0007193, GO:0007189
18. revreaction_18: AC5GaolfGTPGaiGTP + ATP <=> AC5GaolfGTPGaiGTP*ATP
   rate = mw26af457f_7462_4410_a392_e0bbb6071ea5 * (mwb93138ce_a80b_4b26_b927_6b4a00651b64 * mwd794c746_c826_4ba1_9e09_a9d1e122d925 * mw46dccec6_6f0f_40f6_a10c_2f34ae7a005a - mwb494aae2_da19_4ac0_96e2_0dcd9440edc2 * mw0a10f9cb_3f4b_4bfa_ace9_0ecd2bd74b5e)
   GO:0007193, GO:0007189, GO:0005524
19. revreaction_19: ATP + AC5GaiGTP <=> AC5GaiGTP*ATP
   rate = mw26af457f_7462_4410_a392_e0bbb6071ea5 * (mw541807fb_7d9f_4788_9f21_cc62846b5826 * mw46dccec6_6f0f_40f6_a10c_2f34ae7a005a * mw29ba9e7c_6865_4817_8775_be2dbc29651e - mwb494aae2_da19_4ac0_96e2_0dcd9440edc2 * mw2075d2cf_955e_4150_98b8_847103c53845)
   GO:0007193, GO:0005524
20. revreaction_20: AC5GaolfGTP + ATP <=> AC5GaolfGTP*ATP
   rate = mw26af457f_7462_4410_a392_e0bbb6071ea5 * (mw72ceb3da_d538_4f25_8e69_f322eb0b5e57 * mwfe9ed415_d5af_469c_a549_d8981f1eb01f * mw46dccec6_6f0f_40f6_a10c_2f34ae7a005a - mwb494aae2_da19_4ac0_96e2_0dcd9440edc2 * mw166e3335_56c3_41ef_af0f_b583860991c1)
   GO:0007189, GO:0005524
21. revreaction_21: AC5 + ATP <=> AC5*ATP
   rate = mw26af457f_7462_4410_a392_e0bbb6071ea5 * (mw9c2302f8_3d47_4247_a338_a02c53fc5331 * mw724f1afe_8032_40ae_96ca_808ab7b8b943 * mw46dccec6_6f0f_40f6_a10c_2f34ae7a005a - mwb494aae2_da19_4ac0_96e2_0dcd9440edc2 * mw7086a13a_619e_4069_b163_d8a05fc55f42)
   GO:0005524, GO:0008179